Source: MetaCyc pathway diagram

Processes:
1. H2O + SAH <=> L-homocysteine + adenosine
   catalysed by: S-adenosylhomocysteine hydrolase (inhibited by L-homocysteine); S-adenosylhomocysteine hydrolase (inhibited by p-hydroxymercuribenzoate, N-ethylmaleimide, inosine, L-homocysteine, adenosine)
2. 5-methyltetrahydropteroyl tri-L-glutamate + L-homocysteine <=> met + tetrahydropteroyl tri-L-glutamate
   catalysed by: MetE; homocysteine methyltransferase; MetE (inhibited by EDTA, phosphate); MetE [extracellular region] (needs or is activated by Zn2+ [extracellular region]) (inhibited by pteroyl-γ-glutamyl-γ-glutamylglutamate [extracellular region], 5-methyl-tetrahydropteroyl-α-glutamylglutamate [extracellular region], EDTA [extracellular region], tetrahydropteroyl-α-glutamylglutamate [extracellular region]); methionine synthase
3. met + H2O + ATP => SAM + phosphate + diphosphate
   catalysed by: methionine adenosyltransferase (inhibited by diphosphate, SAM); Sam2; MetK (needs or is activated by Mg2+, K+); methionine adenosyltransferase [cytoplasm] (needs or is activated by ammonium [cytoplasm], K+ [cytoplasm], Mn2+ [cytoplasm], Mg2+ [cytoplasm], Co2+ [cytoplasm]) (inhibited by SAM [cytoplasm], ADP [cytoplasm], GTP [cytoplasm], CTP [cytoplasm], diphosphate [cytoplasm], cycloleucine [cytoplasm], L-ethionine [cytoplasm], phosphate [cytoplasm], triphosphate [cytoplasm]); Sam1 (needs or is activated by Mg2+, K+, SAM) (inhibited by cycloleucine, triphosphate, trifluoromethionine, GTP, diphosphate, (2S)-2-aminohex-4-ynoate, (2S,4Z)-2-aminohex-4-enoate, SAM); SAMS2; Sam-1; MetK; MetK (needs or is activated by Mg2+, K+) (inhibited by UO2+, SAM, 3-(sulfanylcarbamoyl)-L-alanine, adenylyl-imidodiphosphate, diimidotriphosphate, triphosphate, phosphate, diphosphate, L-norleucine)
4. SAM + a demethylated methyl donor => a methylated methyl donor + SAH + H+

The pathway described above is: S-adenosyl-L-methionine salvage II

Identifier: PWY-5041
